EC 3.2.1.132: chitosanase (BRENDA) (part 3 of 7)
Reaction: Endohydrolysis of beta-(1->4)-linkages between D-glucosamine residues in a partly acetylated chitosan

Hung, T.H.; Chang, Y.M.; Sung, H.Y.; Chang, C.T. Purification and characterization of hydrolase with chitinase and chitosanase activity from commercial stem bromelain (2002), J. Agric. Food Chem., 50, 4666-4673.
Organisms: Ananas comosus
Natural substrates and products: chitosan + H2O -> ?
Inhibitors (-): Ag+; Hg2+; N-bromosuccinimide; p-hydroxymercuribenzoic acid
KM: 0.088 mg/ml chitosan
Specific activity: 444 µmol/min/mg (after Superdex 75 HR gel filtration)
Subunits: x * 15800, SDS-PAGE
Molecular weight: 15800 Da (x * 15800, SDS-PAGE); 31400 Da (gel filtration)
pH optimum: 3
Temperature optimum: 50 °C
pI: 5.9 (isoelectric focusing)

Sakihama, Y.; Adachi, W.; Shimizu, S.; Sunami, T.; Fukazawa, T.; Suzuki, M.; Yatsunami, R.; Nakamura, S.; Takenaka, A. Crystallization and preliminary X-ray analyses of the active and the inactive forms of family GH-8 chitosanase with subclass II specificity from Bacillus sp. strain K17 (2004), Acta Crystallogr. Sect. D, 60, 2081-2083.
Organisms: Bacillus sp. (in: Bacteria), Bacillus sp. (in: Bacteria) K17
Crystal structure: two different crystal forms, ChoK-a and ChoK-i are obtained at pH 6.4 and pH 3.7, respectively. ChoK-a crystals belong to space group P2(1)2(1)2(1). From the unit-cell parameters, a = 70.8 A, b = 98.1 A, c = 115.8 A. The number of protein molecules in the asymmetric subunit is estimated to be two. The crystal diffracts well to 1.5 A resolution. The ChoK-i crystal belongs to space group I222, with unit-cell parameters a = 85.1 A, b = 91.1 A, c = 131.5 A. There is one molecule in the asymmetric subunit and the resolution is restricted to 2.0 A [Bacillus sp. (in: Bacteria)]
Names used: ChoK [Bacillus sp. (in: Bacteria)]

Choi, Y.J.; Kim, E.J.; Piao, Z.; Yun, Y.C.; Shin, Y.C. Purification and characterization of chitosanase from Bacillus sp. strain KCTC 0377BP and its application for the production of chitosan oligosaccharides (2004), Appl. Environ. Microbiol., 70, 4522-4531.
Organisms: Bacillus sp. (in: Bacteria), Bacillus sp. (in: Bacteria) KCTC 0377BP
Protein: csn45 (Q9ALZ1) [Bacillus sp. (in: Bacteria), Bacillus sp. (in: Bacteria) KCTC 0377BP]
Substrates and products: chitoheptaose + H2O -> ? (23.8% of the activity with chitosan) [Bacillus sp. (in: Bacteria), Bacillus sp. (in: Bacteria) KCTC 0377BP]; chitohexaose + H2O -> ? (20.0% of the activity with chitosan) [Bacillus sp. (in: Bacteria)]; chitopentaose + H2O -> ? (16.8% of the activity with chitosan) [Bacillus sp. (in: Bacteria), Bacillus sp. (in: Bacteria) KCTC 0377BP]; chitosan + H2O -> chitosan oligosaccharides (activity of the enzyme increases with an increase of the degrees of deacetylation of the chitosan substrate) [Bacillus sp. (in: Bacteria), Bacillus sp. (in: Bacteria) KCTC 0377BP]; chitotetraose + H2O -> ? (15.0% of the activity with chitosan) [Bacillus sp. (in: Bacteria), Bacillus sp. (in: Bacteria) KCTC 0377BP]; no hydrolysis of chitobiose and chitotriose [Bacillus sp. (in: Bacteria), Bacillus sp. (in: Bacteria) KCTC 0377BP]
Inhibitors (-): Hg2+ (1 mM, 68% inhibition) [Bacillus sp. (in: Bacteria)]; KCl (0.4 M, 50% inhibition) [Bacillus sp. (in: Bacteria)]; Mn2+ (1 mM, 69% inhibition) [Bacillus sp. (in: Bacteria)]; NaCl (0.4 M, 50% inhibition) [Bacillus sp. (in: Bacteria)]
Specific activity: 1700 µmol/min/mg [Bacillus sp. (in: Bacteria)]
Subunits: x * 45000, SDS-PAGE [Bacillus sp. (in: Bacteria)]
Molecular weight: 45000 Da (x * 45000, SDS-PAGE) [Bacillus sp. (in: Bacteria)]
Temperature optimum: 60 °C [Bacillus sp. (in: Bacteria)]
pH stability: 2 (1 h, complete inactivation) [Bacillus sp. (in: Bacteria)]; 4-8 (1 h, stable) [Bacillus sp. (in: Bacteria)]
Thermal stability: 45 °C (24 h, enzyme retains full activity) [Bacillus sp. (in: Bacteria)]; 50 °C (half-life: 5 h) [Bacillus sp. (in: Bacteria)]; 55 °C (half-life: 10 min) [Bacillus sp. (in: Bacteria)]; 60 °C (half-life: 5 min) [Bacillus sp. (in: Bacteria)]
Application: synthesis (valuable enzyme for the commercial production of chitosan oligosaccharides and other chitosan hydrolysates) [Bacillus sp. (in: Bacteria)]

Lee, Y.S.; Yoo, J.S.; Chung, S.Y.; Lee, Y.C.; Cho, Y.S.; Choi, Y.L. Cloning, purification, and characterization of chitosanase from Bacillus sp. DAU101 (2006), Appl. Microbiol. Biotechnol., 73, 113-121.
Organisms: Bacillus sp. DAU101
Substrates and products: chitosan + H2O -> chitobiose + chitotriose + chitotetraose
Metals and ions: Ca2+ (5-10 mM, activity is increased by about 1.6fold)
Inhibitors (-): Hg2+; Ni(2+)
Post-translational modification: proteolytic modification (deletion of a signal peptide with SDS-PAGE)
Subunits: x * 27000, SDS-PAGE; x * 31420, calculated from sequence
Molecular weight: 27000 Da (x * 27000, SDS-PAGE); 31420 Da (x * 31420, calculated from sequence)
pH optimum: 7.5
Temperature optimum: 50 °C

Katsumi, T.; Lacombe-Harvey, M.E.; Tremblay, H.; Brzezinski, R.; Fukamizo, T. Role of acidic amino acid residues in chitooligosaccharide-binding to Streptomyces sp. N174 chitosanase (2005), Biochem. Biophys. Res. Commun., 338, 1839-1844.
Organisms: Streptomyces sp.
Substrates and products: chitohexaose + H2O -> ?; chitosan + H2O -> ?
Variants: D201A (mutant enzyme shows 38.5% of wild-type activity); D57A (mutant enzyme shows 0.5% of wild-type activity); E197A (mutant enzyme shows 20% of wild-type activity)

Chen, Y.Y.; Cheng, C.Y.; Haung, T.L.; Li, Y.K. A chitosanase from Paecilomyces lilacinus with binding affinity for specific chito-oligosaccharides (2005), Biotechnol. Appl. Biochem., 41, 145-150.
Organisms: Purpureocillium lilacinum
Substrates and products: chitosan + H2O -> chitotriose + chitotetraose + chitopentaose (product: major hydrolytic products)
Source tissue: culture medium
Subunits: monomer (1 * 25500, SDS-PAGE)
Molecular weight: 24000 Da (gel filtration); 25500 Da (1 * 25500, SDS-PAGE)
pH optimum: 6
Temperature optimum: 50 °C
pI: 8.3 (isoelectric focusing)
pH stability: 3.8-9.9 (37°C, 30 min, stable)
Thermal stability: 50 °C (pH 6, 1 h, stable below)

Sun, Y.; Liu, W.; Han, B.; Zhang, J.; Liu, B. Purification and characterization of two types of chitosanase from a Microbacterium sp. (2006), Biotechnol. Lett., 28, 1393-1399.
Organisms: Microbacterium sp., Microbacterium sp. QU01
Protein: chitosanase ChiN; chitosanase ChiX [Microbacterium sp., Microbacterium sp. QU01]
Substrates and products: chitohexaose + H2O -> ? (ChiN hydrolyzes oligomers larger than chitopentaose) [Microbacterium sp., Microbacterium sp. QU01]; chitosan + H2O -> ? (activity increases with the degree of deacetylation of chitosan) [Microbacterium sp., Microbacterium sp. QU01]; chitosan + H2O -> chitobiose + chitotriose + chitotetraose (activity increases with the degree of deacetylation of chitosan. The enzyme hydrolyzes chitosan with 62-100% degree of deacetylation. Hydrolysis of chitosan with 99% degree of deacetylation by ChiN releases chitobiose, chitotriose and chitotetraose) [Microbacterium sp., Microbacterium sp. QU01]
Molecular weight: 30000 Da (chitosanase ChiN) [Microbacterium sp.]; 81000 Da (chitosanase ChiX) [Microbacterium sp.]
pH optimum: 6.2 (chitosanase ChiN) [Microbacterium sp.]; 6.6 (chitosanase ChiX) [Microbacterium sp.]
Temperature optimum: 50 °C (chitosanase ChiN) [Microbacterium sp.]; 60 °C (chitosanase ChiX) [Microbacterium sp.]
Names used: ChiN [Microbacterium sp.]; ChiX [Microbacterium sp.]

Kim, P.I.; Kang, T.H.; Chung, K.J.; Kim, I.S.; Chung, K.C. Purification of a constitutive chitosanase produced by Bacillus sp. MET 1299 with cloning and expression of the gene (2004), FEMS Microbiol. Lett., 240, 31-39.
Organisms: Bacillus sp. (in: Bacteria), Bacillus sp. (in: Bacteria) MET 1299
Natural substrates and products: the enzyme is constitutively produced [Bacillus sp. (in: Bacteria), Bacillus sp. (in: Bacteria) MET 1299]
Substrates and products: chitosan + H2O -> chitohexaose + chitopentaose + chitotetraose + chitotriose + chitobiose (high activity on 90% deacetylated colloidal chitosan; product: chitosan is hydrolyzed to chitohexaose and chitopentaose at the initial stage of the reaction, after incubation for 1 h, the amounts of chitobiose, chitotriose and chitotetraose in the hydrolysate is increased) [Bacillus sp. (in: Bacteria), Bacillus sp. (in: Bacteria) MET 1299]; no activity on colloidal chitin [Bacillus sp. (in: Bacteria), Bacillus sp. (in: Bacteria) MET 1299]
Metals and ions: Ca2+ (1 mM, 20% activation) [Bacillus sp. (in: Bacteria)]; Mn2+ (1 mM, 37% activation) [Bacillus sp. (in: Bacteria)]
Inhibitors (-): Fe2+ (1 mM, 60% inhibition) [Bacillus sp. (in: Bacteria)]; Hg2+ (1 mM, 44% inhibition) [Bacillus sp. (in: Bacteria)]
Specific activity: 476 µmol/min/mg [Bacillus sp. (in: Bacteria)]
Localisation: extracellular [Bacillus sp. (in: Bacteria)]
Subunits: x * 52000, SDS-PAGE [Bacillus sp. (in: Bacteria)]
Molecular weight: 52000 Da (x * 52000, SDS-PAGE) [Bacillus sp. (in: Bacteria)]
pH optimum: 5.5 [Bacillus sp. (in: Bacteria)]
pH range: 4-6 (pH 4.0: about 45% of maximal activity, pH 6.0: about 25% of maximal activity) [Bacillus sp. (in: Bacteria)]
Temperature optimum: 60 °C [Bacillus sp. (in: Bacteria)]
Temperature range: 40-70 °C (40°C: about 40% of maximal activity, 70°C: about 15% of maximal activity) [Bacillus sp. (in: Bacteria)]
pH stability: 5.5-9 (stable at temperatures below 60°C) [Bacillus sp. (in: Bacteria)]
Thermal stability: 60 °C (pH 5.5-9.0, stable below) [Bacillus sp. (in: Bacteria)]
Cloning: expression in Escherichia coli [Bacillus sp. (in: Bacteria)]

Cruz Camarillo, R.; Sanchez Perez, O.; Rojas Avelizapa, N.G.; Gomez Ramirez, M.; Rojas Avelizapa, L.I. Chitosanase activity in Bacillus thuringiensis (2004), Folia Microbiol. (Praha), 49, 94-96.
Organisms: Bacillus thuringiensis
Activators (+): Tween 80 (0.25-1%, increases activity 7-40%)
Inhibitors (-): benzalkonium chloride; SDS
KM: KM-value for colloidal chitosan is 37.5 g/L
Localisation: extracellular
Subunits: x * 59000, SDS-PAGE
Molecular weight: 59000 Da (x * 59000, SDS-PAGE)
Temperature optimum: 50 °C
Thermal stability: 5-30 °C (in absence of substrate the chitosanase is stable between 5°C and 30°C); 70 °C (in presence of substrate remarkable stability at)
Storage: -15°C, stable for 8 weeks, 25% loss of activity after 16 weeks, 55% loss of activity after 20 weeks; 5°C, stable for 6 weeks, 35% loss of activity after 16 weeks, 90% loss of activity after 20 weeks

Chiang, C.L.; Chang, Y.M.; Chang, C.T.; Sung, H.Y. Characterization of a chitosanase isolated from a commercial ficin preparation (2005), J. Agric. Food Chem., 53, 7579-7585.
Organisms: Ficus sp.
Substrates and products: chitosan + H2O -> low molecular weight chitosan polymers + chitosan oligomers (most effectively hydrolyzes chitosan polymers that are 52-70% deacetylated)
Inhibitors (-): 2,4-dinitro-1-fluorbenzene (5 mM, 24% inhibition); N-bromosuccinimide (0.25 mM, 96% loss of activity)
Source tissue: commercial preparation
Subunits: monomer
Molecular weight: 16600 Da (gel filtration)
pH optimum: 4.5
Temperature optimum: 65 °C
Thermal stability: 70 °C (30 min, enzyme retains almost all of its activity); 75 °C (30 min, about 35% loss of activity); 80 °C (5 min, about 70% loss of activity)

Su, C.; Wang, D.; Yao, L.; Yu, Z. Purification, characterization, and gene cloning of a chitosanase from Bacillus species strain S65 (2006), J. Agric. Food Chem., 54, 4208-4214.
Organisms: Bacillus sp. (in: Bacteria), Bacillus sp. (in: Bacteria) S65
Substrates and products: carboxymethyl cellulose + H2O -> ? (5.3% of the activity with soluble chitosan) [Bacillus sp. (in: Bacteria), Bacillus sp. (in: Bacteria) S65]; chitosan + H2O -> ? [Bacillus sp. (in: Bacteria), Bacillus sp. (in: Bacteria) S65]; the enzyme cannot hydrolyze colloidal chitin and crystalline cellulose [Bacillus sp. (in: Bacteria), Bacillus sp. (in: Bacteria) S65]
Metals and ions: CoCl2 (5 mM, 15% enhancement of activity) [Bacillus sp. (in: Bacteria)]; CuCl2 (1 mM, 19% enhancement of activity) [Bacillus sp. (in: Bacteria)]; MnCl2 (1 mM, 41.2% enhancement of activity) [Bacillus sp. (in: Bacteria)]; ZnCl2 (1 mM, 24.3% enhancement of activity) [Bacillus sp. (in: Bacteria)]
Inhibitors (-): CaCl2 (10 mM, 48% inhibition) [Bacillus sp. (in: Bacteria)]; CoCl2 (10 mM, 33% inhibition) [Bacillus sp. (in: Bacteria)]; CuCl2 (10 mM, 69% inhibition) [Bacillus sp. (in: Bacteria)]; FeCl2 (1 mM, 80.7% inhibition) [Bacillus sp. (in: Bacteria)]; FeCl3 (1 mM, 84.8% inhibition) [Bacillus sp. (in: Bacteria)]; ZnCl2 (10 mM, 42.8% inhibition) [Bacillus sp. (in: Bacteria)]
Specific activity: 93.6 µmol/min/mg [Bacillus sp. (in: Bacteria)]
Source tissue: culture medium (enzyme is constitutively produced) [Bacillus sp. (in: Bacteria)]
Subunits: x * 45000, SDS-PAGE [Bacillus sp. (in: Bacteria)]
Molecular weight: 45000 Da (x * 45000, SDS-PAGE) [Bacillus sp. (in: Bacteria)]
pH optimum: 6 [Bacillus sp. (in: Bacteria)]
Temperature optimum: 65 °C [Bacillus sp. (in: Bacteria)]
Temperature range: 55-70 °C (55°C: about 85% of maximal activity, 70°C: about 90% of maximal activity) [Bacillus sp. (in: Bacteria)]
pI: 6 [Bacillus sp. (in: Bacteria)]
pH stability: 5.5-6.5 (28°C, 60 min, stable) [Bacillus sp. (in: Bacteria)]
Thermal stability: 40 °C (pH 6, 1 h, stable below) [Bacillus sp. (in: Bacteria)]; 50 °C (pH 6, 1 h, about 50% loss of activity) [Bacillus sp. (in: Bacteria)]; 65 °C (pH 6, 10 min, about 90% loss of activity) [Bacillus sp. (in: Bacteria)]
Cloning: expression in Escherichia coli [Bacillus sp. (in: Bacteria)]

Fukamizo, T.; Yoshikawa, T.; Katsumi, T.; Amano, S.; Saito, J.; Miki, K.; Ando, A.; Brzezinski, R. Substrate-binding mode of bacterial chitosanases (2005), J. Appl. Glycosci., 52, 183-189.
Organisms: Niallia circulans, Niallia circulans MH-K1, Streptomyces sp.
Protein: MH-K1 [Niallia circulans, Niallia circulans MH-K1]; N174 [Streptomyces sp.]
Substrates and products: acetylated chitosan + H2O -> ? [Niallia circulans, Streptomyces sp., Niallia circulans MH-K1]; chitohexaose + H2O -> chitobiose + chitotriose + chitotetraose (product: mutant enzyme D57A produces smaller amounts of chitobiose and chitotetraose as compared to chitotriose than does the wild-type enzyme) [Streptomyces sp.]; chitopentaose + H2O -> ? [Streptomyces sp.]; chitotetraose + H2O -> ? [Streptomyces sp.]
Variants: D57A (mutant enzyme shows 0.5% of wild-type activity. Mutant enzyme D57A produces smaller amounts of chitobiose and chitotetraose as compared to chitotriose than does the wild-type enzyme) [Streptomyces sp.]; D57N (mutant enzyme shows 72% of wild-type activity) [Streptomyces sp.]; K218P (mutant enzyme shows 0.16% of wild-type activity with acetylated chitosan) [Niallia circulans]; Y148S (mutant enzyme shows 12% of wild-type activity with acetylated chitosan) [Niallia circulans]
Crystal structure: sitting drop vapor diffusion method at 20°C. The crystal structure of mutant K218P reveals that the main chain and side chain structures of the loop comprising Lys218 are effected by the mutation. It is concluded that the flexible loop comprising Lys128 plays an important role in substrate binding [Niallia circulans]
Names used: MH-K1 chitosanase [Niallia circulans]; N174 chitosanase [Streptomyces sp.]

Fukamizo, T.; Amano, S.; Yamaguchi, K.; Yoshikawa, T.; Katsumi, T.; Saito, J.; Suzuki, M.; Miki, K.; Nagata, Y.; Ando, A. Bacillus circulans MH-K1 chitosanase: amino acid residues responsible for substrate binding (2005), J. Biochem., 138, 563-569.
Organisms: Niallia circulans, Niallia circulans MH-K1
Protein: csn (P33673) (MH-K1) [Niallia circulans, Niallia circulans MH-K1]
Substrates and products: chitotriose + H2O -> ? [Niallia circulans, Niallia circulans MH-K1]
Variants: K218P (mutant enzyme shows 0.16% of wild-type activity) [Niallia circulans]; Y148S (mutant enzyme shows 12.5% of wild-type activity) [Niallia circulans]
Crystal structure: crystal structure of mutant enzyme K218P [Niallia circulans]
Names used: MH-K1 chitosanase [Niallia circulans]

Shimosaka, M.; Sato, K.; Nishiwaki, N.; Miyazawa, T.; Okazaki, M. Analysis of essential carboxylic amino acid residues for catalytic activity of fungal chitosanases by site-directed mutagenesis (2005), J. Biosci. Bioeng., 100, 545-550.
Organisms: Fusarium solani
Substrates and products: chitosan + H2O -> ? (degree of acetylation is 30%)
Variants: D175E (48.3% of wild-type activity with acetylated chitosan as substrate (acetylation degree: 30%)); D175N (inactive mutant enzyme); D212N (37.9% of wild-type activity with acetylated chitosan as substrate (acetylation degree: 30%)); E188D (23.6% of wild-type activity with acetylated chitosan as substrate (acetylation degree: 30%)); E188Q (inactive mutant enzyme)
Cloning: expression in Saccharomyces cerevisiae

Adachi, W.; Sakihama, Y.; Shimizu, S.; Sunami, T.; Fukazawa, T.; Suzuki, M.; Yatsunami, R.; Nakamura, S.; Takenaka, A. Crystal structure of family GH-8 chitosanase with subclass II specificity from Bacillus sp. K17 (2004), J. Mol. Biol., 343, 785-795.
Organisms: Bacillus sp. (in: Bacteria), Bacillus sp. (in: Bacteria) K17
Substrates and products: chitosan + H2O -> ? [Bacillus sp. (in: Bacteria), Bacillus sp. (in: Bacteria) K17]
Variants: D183N (0.0403% of wild-type activity) [Bacillus sp. (in: Bacteria)]; E122Q (0.00965% of wild-type activity) [Bacillus sp. (in: Bacteria)]; E309Q (0.0105% of wild-type activity) [Bacillus sp. (in: Bacteria)]
Crystal structure: crystal structure determined at 1.5 A resolution in the active form and at 2.0 A resolution in the inactive form. Hanging-drop vapor-diffusion method [Bacillus sp. (in: Bacteria)]
Cloning: overexpression of wild-type enzyme and mutant enzymes E122Q, D183N and E309Q in Escherichia coli [Bacillus sp. (in: Bacteria)]
Names used: ChoK [Bacillus sp. (in: Bacteria)]

Liu, J.; Xia, W. Purification and characterization of a bifunctional enzyme with chitosanase and cellulase activity from commercial cellulase (2006), Biochem. Eng. J., 30, 82-87.
Organisms: Trichoderma viride
Protein: commercial preparation of cellulase, isolation of a bifunctional chitosanase/cellulase
Substrates and products: chitosan + H2O -> glucosamine oligomer + N-acetyl-glucosamine oligomer (product: hydrolysates are oligomers with one to four glucosamine residues and some oligomers with longer chain length); enzyme cleaves both glucosamine-glucosamine and N-acetylglucosamine-glucosamine linkages of chitosan. Enzyme additionally has cellulase activity for carboxymethylcellulose
Activators (+): Co2+ (2.5 mM, 16% increase in activity); Mn2+ (3 mM, 18% increase in activity)
Inhibitors (-): Ag+ (1 mM, 20% loss of activity); Hg2+ (1 mM, 80% loss of activity)
KM: for chitosan (Km value is 10 mg/ml)
Specific activity: 0.402 µmol/min/mg (pH 5.2, 60°C)
Subunits: monomer (1 * 66000, SDS-PAGE)
Molecular weight: 64000 Da (gel filtration); 66000 Da (1 * 66000, SDS-PAGE)
pH optimum: 5.2 (chitosan hydrolysis)
Temperature optimum: 60 °C
pH stability: 3-7 (30°C, stable for at least 24 h)
Thermal stability: 30-70 °C (stable for 2 h); 80 °C (15 min, almost complete loss of activity)
Purification: isolation of a bifunctional chitosanase/cellulase from commercial prepapration of cellulase

Roy, S.; Fortin, M.; Gagnon, J.; Ghinet, M.G.; LeHoux, J.; Dupuis, G.; Brzezinski, R. Quantitative fluorometric analysis of the protective effect of chitosan on thermal unfolding of catalytically active native and genetically-engineered chitosanases (2007), Biochim. Biophys. Acta, 1774, 975-984.
Organisms: Streptomyces coelicolor, Streptomyces sp.
Protein: strain strain A3 [Streptomyces coelicolor]
Substrates and products: chitosan + H2O -> chitosan oligosaccharides (substrate with average molecular weight of 220 kDA, 85% deacetylated) [Streptomyces coelicolor, Streptomyces sp.]
Variants: consensus enzyme mutant designed by multiple amino acid substitutions. Increase in transition temperature [Streptomyces sp.]
Thermal stability: 43.4 °C (transition temperature in absence of chitosan) [Streptomyces coelicolor]; 54 °C (wild-type, transition temperature in absence of chitosan) [Streptomyces sp.]; 61 °C (both wild-type and mutants A104L, K164R are active over 90 min) [Streptomyces sp.]; 68.6 °C (transition temperature in presence of chitosan at 6 g/l) [Streptomyces coelicolor]; 69.5 °C (wild-type, transition temperature in presence of chitosan at 6 g/l) [Streptomyces sp.]; 81.1 °C (consensus mutant, transition temperature in presence of chitosan at 6 g/l) [Streptomyces sp.]; 83.3 °C (mutant A104L, transition temperature in presence of chitosan at 6 g/l) [Streptomyces sp.]; 85.1 °C (mutant K164R, transition temperature in presence of chitosan at 6 g/l) [Streptomyces sp.]
Application: analysis (fluorimetric determination of transition temperature is a reliable method for rapid assessment of the thermal behaviour of chitosanases and applicable to structure-function studies) [Streptomyces coelicolor, Streptomyces sp.]

Ogura, J.; Toyoda, A.; Kurosawa, T.; Chong, A.L.; Chohnan, S.; Masaki, T. Purification, characterization, and gene analysis of cellulase (Cel8A) from Lysobacter sp. IB-9374 (2006), Biosci. Biotechnol. Biochem., 70, 2420-2428.
Organisms: Lysobacter sp., Lysobacter sp. IB-9374
Protein: isoform Cel8A exhibiting both chitosanase and beta-1,4-glucanase activities [Lysobacter sp., Lysobacter sp. IB-9374]
Substrates and products: chitosan + H2O -> chitosan oligosaccharides (substrate chitosan, 99% deacetylated, 67% of the activity with colloidal chitosan) [Lysobacter sp., Lysobacter sp. IB-9374]; chitosan + H2O -> chitosan oligosaccharides (substrate colloidal chitosan, 85% deacetylated) [Lysobacter sp., Lysobacter sp. IB-9374]; colloidal chitin + H2O -> ? (5.1% of the activity with colloidal chitosan) [Lysobacter sp., Lysobacter sp. IB-9374]; glycol chitosan + H2O -> glycol chitosan oligosaccharides (substrate approximately 40% deacetylated, 38% of the activity with colloidal chitosan) [Lysobacter sp., Lysobacter sp. IB-9374]; at 37°C and pH 5.0, beta-1,4-glucanase activitiy is about 2.5fold higher than activity on colloidal chitosan [Lysobacter sp., Lysobacter sp. IB-9374]; water-soluble chitosan + H2O -> chitosan oligosaccharides (substrate 40-50% deacetylated, 7.6% of the activity with colloidal chitosan) [Lysobacter sp.]
Localisation: extracellular [Lysobacter sp.]
Source tissue: culture fluid [Lysobacter sp.]
Post-translational modification: proteolytic modification (sequence contains a 33-amino acid, N-terminal signal peptide and a mature enzyme) [Lysobacter sp.]
Subunits: x * 41000, SDS-PAGE, x * 41241, calculated [Lysobacter sp.]
Molecular weight: 41000 Da (x * 41000, SDS-PAGE, x * 41241, calculated) [Lysobacter sp.]; 41241 Da (x * 41000, SDS-PAGE, x * 41241, calculated) [Lysobacter sp.]
pH optimum: 5 (and 7.0, at pH 7.0 higher chitosanase activity than at pH 5.0) [Lysobacter sp.]; 7 (and 5.0, at pH 7.0 higher chitosanase activity than at pH 5.0) [Lysobacter sp.]
pH range: 5-8 (more than 80% of maximum activity) [Lysobacter sp.]
Thermal stability: 40 °C (30 min, 20 mM acetate pH 5.0, stable up to 40°C) [Lysobacter sp.]; 50 °C (30 min, 20 mM acetate pH 5.0, 95% loss of activity) [Lysobacter sp.]; 70 °C (optimum for chitosanase acivity) [Lysobacter sp.]
Storage: 4°C, pH 6.5, stable for at least 24 h [Lysobacter sp.]
Names used: Cel8A [Lysobacter sp.]

Yun, C.; Matsuda, H.; Kawamukai, M. Directed evolution to enhance secretion efficiency and thermostability of chitosanase from Mitsuaria chitosanitabida 3001 (2006), Biosci. Biotechnol. Biochem., 70, 559-563.
Organisms: Mitsuaria chitosanitabida, Mitsuaria chitosanitabida 3001
Variants: G151D (inactive. Use of strain for isolation of mutant genes with restored activity) [Mitsuaria chitosanitabida]; G151D/N222S (mutant with restored activity based on inactive mutant G151D, 1.2 fold higher in specific activity than wild-type and 17% increase in thermal stability at 50°C) [Mitsuaria chitosanitabida]; L74Q/V75I/G151D (mutant with restored activity based on inactive mutant G151D, 1.5fold higher in specfic activity than wild-type, and protein is efficiently secreted) [Mitsuaria chitosanitabida]
Temperature optimum: 50 °C [Mitsuaria chitosanitabida]
Thermal stability: 50 °C (1 h, 25% residual activity for wild-type, 27% residual activity for mutant L74Q/V75I/G151D, 42% residual activity for mutant G151D/N222S) [Mitsuaria chitosanitabida]

Fukuda, T.; Isogawa, D.; Takagi, M.; Kato-Murai, M.; Kimoto, H.; Kusaoke, H.; Ueda, M.; Suye, S. Yeast cell-surface expression of chitosanase from Paenibacillus fukuinensis (2007), Biosci. Biotechnol. Biochem., 71, 2845-2847.
Organisms: Paenibacillus fukuinensis
Substrates and products: carboxymethylcellulose + H2O -> ?; glycol chitosan + H2O -> glycol chitosan oligosaccharides
Cloning: expression in yeast cells as a whole-cell biocatalyst
Application: synthesis (expression in yeast cells as a whole-cell biocatalyst. Protein is localized to cell surface)

Zhang, J.; Sun, Y. Molecular cloning, expression and characterization of a chitosanase from Microbacterium sp. (2007), Biotechnol. Lett., 29, 1221-1225.
Organisms: Microbacterium sp., Microbacterium sp. OU01
Protein: A7KBW5 [Microbacterium sp., Microbacterium sp. OU01]
Substrates and products: chitosan + H2O -> chitopentaose + chitotetraose + chitotriose (about 99% deacetylated substrate) [Microbacterium sp., Microbacterium sp. OU01]
Subunits: x * 28200, calculated [Microbacterium sp.]
Molecular weight: 28200 Da (x * 28200, calculated) [Microbacterium sp.]
pH range: 4.3 (calculated) [Microbacterium sp.]
Cloning: expression as a fusion protein in Escherichia coli [Microbacterium sp.]
Names used: mschito [Microbacterium sp.]

Lee, H.S.; Jang, J.S.; Choi, S.K.; Lee, D.W.; Kim, E.J.; Jung, H.C.; Pan, J.G. Identification and expression of GH-8 family chitosanases from several Bacillus thuringiensis subspecies (2007), FEMS Microbiol. Lett., 277, 133-141.
Organisms: Bacillus thuringiensis
Protein: A9P7F5, A9P7F6, A9P7F7, A9P7F8, A9P7F9, A9P7G0, A9P7G1, A9P7G2, A9P7G3 (A9P7F5: isoform BTAL, analysis of 29 different serovar strains, identification of nine genes encoding chitosanases with very similar properties; A9P7F6: isoform BTSA, analysis of 29 different serovar strains, identification of nine genes encoding chitosanases with very similar properties; A9P7F7: isoform BTTH, analysis of 29 different serovar strains, identification of nine genes encoding chitosanases with very similar properties; A9P7F8: isoform BTMO, analysis of 29 different serovar strains, identification of nine genes encoding chitosanases with very similar properties; A9P7F9: isoform BTDM, analysis of 29 different serovar strains, identification of nine genes encoding chitosanases with very similar properties; A9P7G0: isoform BTIS, analysis of 29 different serovar strains, identification of nine genes encoding chitosanases with very similar properties; A9P7G1: isoform BTSO, analysis of 29 different serovar strains, identification of nine genes encoding chitosanases with very similar properties; A9P7G2: isoform BTCA, analysis of 29 different serovar strains, identification of nine genes encoding chitosanases with very similar properties; A9P7G3: isoform BTTO, analysis of 29 different serovar strains, identification of nine genes encoding chitosanases with very similar properties)
Substrates and products: chitosan + H2O -> chitotriose + chitotetraose
pH range: 6 (assay at)
Temperature optimum: 50 °C (assay at)
Cloning: expression in Escherichia coli
Application: analysis (development of a simple plate assay based on hydrolysis of soluble chitosan, for high-throughput screening for enzyme activity)

Trimukhe, K.D.; Bachate, S.; Gokhale, D.V.; Varma, A.J. Metal complexes of crosslinked chitosans Part II. An investigation of their hydrolysis to chitooligosaccharides using chitosanase (2007), Int. J. Biol. Macromol., 41, 491-496.
Organisms: Streptomyces sp.
Protein: isolated from soil
Substrates and products: chitosan + H2O -> chitosan oligosaccharides (product: products are a variety of oligomers); chitosan crosslinked with trimellitic anhydride, diisocyanatohexane, and dibromodecane show the same hydrolytic behaviour as uncrosslinked chitosan. Crosslinked chitosan species which are complexed with metals exhibits a significantly reduced extent of hydrolysis
Metals and ions: Mn2+ is neither activating nor inhibitory
Inhibitors (-): Cd2+ (complete deactivation); Hg2+ (complete deactivation); Mn2+ is neither activating nor inhibitory; Pb2+ (complete deactivation); Zn2+ (about 43% loss of activity)

Lin Teng Shee, F.; Arul, J.; Brunet, S.; Bazinet, L. Effect of bipolar membrane electrobasification on chitosanase activity during chitosan hydrolysis (2008), J. Biotechnol., 134, 305-311.
Organisms: Streptomyces sp., Streptomyces sp. 174
Substrates and products: chitosan + H2O -> ? (chitosan of approximately 100 kDa and degree of deacetylation 96%) [Streptomyces sp., Streptomyces sp. 174]
pH optimum: 5.5 [Streptomyces sp.]
pH range: study on the interaction of pH value with activity. Reaction rate decreases by 50% from pH 5.5 to 6.0 [Streptomyces sp.]; 6 (loss of 50% of activity) [Streptomyces sp.]; 7 (above, complete loss of activity due to partial denaturation of enzyme and chitosan substrate insolubilization) [Streptomyces sp.]
pH stability: 2 (loss of 90% of activity after 1 h incubation) [Streptomyces sp.]; 3-8 (stable for at least 7 h) [Streptomyces sp.]; 9 (and above, loss of 50% of activity after 1 h incubation) [Streptomyces sp.]

Zhou, W.; Yuan, H.; Wang, J.; Yao, J. Production, purification and characterization of chitosanase produced by Gongronella sp. JG (2008), Lett. Appl. Microbiol., 46, 49-54.
Organisms: Gongronella sp., Gongronella sp. JG-2005
Protein: strain JG [Gongronella sp., Gongronella sp. JG-2005]
Substrates and products: chitosan + H2O -> chitosan oligosaccharides (substrate with 85% deacetylation) [Gongronella sp., Gongronella sp. JG-2005]
Metals and ions: Mn2+ (100% stimulation at 1 and 10 mM) [Gongronella sp.]
Inhibitors (-): Ag+ (1 mM, 3% residaul activity) [Gongronella sp.]; EDTA (1 mM, 78% residual activity) [Gongronella sp.]
Specific activity: 82 µmol/min/mg (pH 4.8, 50°C) [Gongronella sp.]
Subunits: x * 90000, SDS-PAGE [Gongronella sp.]
Molecular weight: 90000 Da (x * 90000, SDS-PAGE) [Gongronella sp.]
pH optimum: 4.6-4.8 [Gongronella sp.]
Temperature optimum: 50 °C [Gongronella sp.]
pI: 5.8 (isoelectric focusing) [Gongronella sp.]
Thermal stability: 50 °C (half-life 65 min) [Gongronella sp.]
Application: synthesis (optimization of production conditions. In the optimized medium, strain JG produces 0.8 mmol per min and l of enzymic activity in 72 h) [Gongronella sp.]

Ekowati, C.; Hariyadi, P.; Witarto, A.B.; Hwang, J.K.; Suhartono, M.T. Biochemical characteristics of chitosanase from the Indonesian Bacillus licheniformis MB-2 (2006), Mol. Biotechnol., 33, 93-102.
Organisms: Bacillus licheniformis, Bacillus licheniformis MB-2
Natural substrates and products: chitosan oligosaccharides, the enzymatic degradation products, show an inhibitory effect on growth of Pseudomonas aeruginosa, Salmonella typhimurium, Listeria monomcytogenens, Bacillus cereus, Escherichia coli, Staphylococcus aureus [Bacillus licheniformis, Bacillus licheniformis MB-2]
Substrates and products: chitosan + H2O -> chitopentaose + chitohexaose (85% deacetylated soluble chitosan is the most susceptible substrate; product: products after 24 h incunation at 70°C) [Bacillus licheniformis, Bacillus licheniformis MB-2]; glycol chitosan + H2O -> glycol chitosan oligosaccharides [Bacillus licheniformis, Bacillus licheniformis MB-2]; no substrates: colloidal and glycol chitin [Bacillus licheniformis, Bacillus licheniformis MB-2]
Metals and ions: Ca2+ (35% increase in activity) [Bacillus licheniformis]; Mn2+ (45% increase in activity) [Bacillus licheniformis]
Inhibitors (-): guanidinium hydrochloride (2 M, 32% residual activity) [Bacillus licheniformis]; enzyme is not affected by presence of 1 M NaCl or 6 M urea [Bacillus licheniformis]; Ni2+ (38% residual activity) [Bacillus licheniformis]
Localisation: extracellular [Bacillus licheniformis]
Subunits: x * 75000, SDS-PAGE [Bacillus licheniformis]
Molecular weight: 75000 Da (x * 75000, SDS-PAGE) [Bacillus licheniformis]
pH optimum: 6-7 [Bacillus licheniformis]
Temperature optimum: 70 °C [Bacillus licheniformis]
Thermal stability: 70 °C (half-life 26.6 min) [Bacillus licheniformis]; 80 °C (half-life 18.4 min) [Bacillus licheniformis]; 90 °C (half-life 16.7 min, but enzyme retains activity for up to 8 h in presence of 1 mM MnCl2) [Bacillus licheniformis]
Organic solvents: Ethanol (10%, 57% residual activity) [Bacillus licheniformis]; propanol (10%, 57% residual activity) [Bacillus licheniformis]